Left side:
- 4-chloro-L-lysine [4-chloro-L-lysinium]: CHEBI:143276; formula C6H14ClN2O2, charge 1; SMILES [NH3+]CCC(Cl)C[C@H]([NH3+])C(=O)[O-]
- AH2 [hydrogen donor]: CHEBI:17499; formula H2R, charge 0; SMILES [H]*[H]
- O2 [dioxygen]: CHEBI:15379; formula O2, charge 0; SMILES O=O
Right side:
- L-2-amino-4-chloropent-4-enoate [L-2-amino-4-chloropent-4-enoic acid zwitterion]: CHEBI:57555; formula C5H8ClNO2, charge 0; SMILES C=C(Cl)C[C@H]([NH3+])C(=O)[O-]
- formaldehyde: CHEBI:16842; formula CH2O, charge 0; SMILES C=O
- A [hydrogen acceptor]: CHEBI:13193; formula R, charge 0; SMILES *
- NH4(+) [ammonium]: CHEBI:28938; formula H4N, charge 1; SMILES [NH4+]
- H2O [water]: CHEBI:15377; formula H2O, charge 0; SMILES O
Reaction SMILES (left to right): [NH3+]CCC(Cl)C[C@H]([NH3+])C(=O)[O-].[H]*[H].O=O>>C=C(Cl)C[C@H]([NH3+])C(=O)[O-].[H]C([H])=O.*.[H][N+]([H])([H])[H].[H]O[H]
Status: approved, chemically balanced.

Enzymes curated in Swiss-Prot (1 proteins, 1 organisms):
- Streptantibioticus cattleyicolor (strain ATCC 35852 / DSM 46488 / JCM 4925 / NBRC 14057 / NRRL 8057) (Streptomyces cattleya): besC, 4-chloro-allylglycine synthase (F8JJ25; physiological direction left-to-right; experimental; PMID:30867596)

Literature: PMID:30867596

These participants make up RHEA:59888: 4-chloro-L-lysine + AH2 + O2 = L-2-amino-4-chloropent-4-enoate + formaldehyde + A + NH4(+) + H2O
Gene Ontology function: GO:0062146 4-chloro-allylglycine synthase activity
Cross-references: KEGG R12408
